Tetrahydrofolate interconversion in Dehalococcoides mccartyi (strain ATCC BAA-2100 / JCM 16839 / KCTC 5957 / BAV1)

Class: One-carbon metabolism

Member: Bifunctional protein FolD, gene folD (DehaBAV1_0637), UniProt A5FRF1, EC 1.5.1.5, 3.5.4.9
  (6R)-5,10-methylene-5,6,7,8-tetrahydrofolate + NADP(+) = (6R)-5,10-methenyltetrahydrofolate + NADPH [RHEA:22812]
  (6R)-5,10-methenyltetrahydrofolate + H2O = (6R)-10-formyltetrahydrofolate + H(+) [RHEA:23700]
  Evidence for the pathway: by sequence model
Member: Serine hydroxymethyltransferase, gene glyA (DehaBAV1_0413), UniProt A5FS31, EC 2.1.2.1
  (6R)-5,10-methylene-5,6,7,8-tetrahydrofolate + glycine + H2O = (6S)-5,6,7,8-tetrahydrofolate + L-serine [RHEA:15481]
  Cofactors: pyridoxal 5'-phosphate
  Location: Cytoplasm
  Function: Catalyzes the reversible interconversion of serine and glycine with tetrahydrofolate (THF) serving as the one-carbon carrier. This reaction serves as the major source of one-carbon groups required for the biosynthesis of purines, thymidylate, methionine, and other important biomolecules. Also exhibits THF-independent aldolase activity toward beta-hydroxyamino acids, producing glycine and aldehydes, via a retro-aldol mechanism.
  Evidence for the pathway: by sequence model
